# (Gal)4 (Glc)1 (GlcNAc)3 (LFuc)2 (Cer)1
KEGG glycan G00085

[Properties]
- Mass: 1712.6 (Cer)
- Composition: (Gal)4 (Glc)1 (GlcNAc)3 (LFuc)2 (Cer)1

[Reactions]
- GDP-L-fucose + G00084 <=> GDP + G00085 (R06222, EC 2.4.1.152, 2.4.1.65)
- GDP-L-fucose + G00085 <=> GDP + G00086 (R06224, EC 2.4.1.152, 2.4.1.65)

[Pathways]
- Glycosphingolipid biosynthesis - lacto and neolacto series (map00601)

[Classification]
- Lipids > SP  Sphingolipids > SP05 Neutral glycosphingolipids > SP0505 Galbeta1-4GlcNAcbeta1-3Galbeta1-4Glc- (Neolacto series)
- Glycan epitopes [br08111.html]

[Cross-references]
- CCSD
- GlyTouCan: G52160KJ
- LIPIDMAPS: LMSP0505BC00
- JCGGDB: JCGG-STR025390
- GlycoEpitope: EP0011 EP0042

[References]
- Macher BA et al. A novel carbohydrate, differentiation antigen on fucogangliosides of human myeloid cells recognized by monoclonal antibody VIM-2. J Biol Chem 263:10186-91 (1988) PMID:3164721
